Transferred to 1.14.14.89
EC 1.14.13.53
Class: Oxidoreductases > Acting on paired donors, with incorporation or reduction of molecular oxygen > With NADH or NADPH as one donor, and incorporation of one atom of oxygen into the other donor

## Comment
  Transferred entry: 4'-methoxyisoflavone 2'-hydroxylase. Now EC 1.14.14.89, 4'-methoxyisoflavone 2'-hydroxylase

## History
  EC 1.14.13.53 created 1992, modified 2005, deleted 2018
